MNXR191490: RXN-11427.c

Reaction: (Z)-1-(glutathion-S-yl)-N-hydroxy-omega-(methylsulfanyl)nonan-1-imine (MNXM10478) + H2O (WATER) = 9-methylthiononanonitrile oxide (MNXM1105012) + glutathione (MNXM490899)
Mass and charge balanced.
Compounds:
- (Z)-1-(glutathion-S-yl)-N-hydroxy-omega-(methylsulfanyl)nonan-1-imine (MNXM10478; metacycM:CPD-12405), C20H35N4O7S2, charge -1, SMILES CSCCCCCCCC/C(=N/O)SC[C@H](NC(=O)CC[C@H]([NH3+])C(=O)[O-])C(=O)NCC(=O)[O-]
- H2O (WATER; mnx:WATER), H2O, charge 0, SMILES [H]O[H]
- 9-methylthiononanonitrile oxide (MNXM1105012; seedM:cpd23404), C10H21NO2S, charge 0, SMILES CSCCCCCCCCC[N+](=O)[O-]
- glutathione (MNXM490899; chebi:57925), C10H16N3O6S, charge -1, SMILES [NH3+][C@@H](CCC(=O)N[C@@H](CS)C(=O)NCC(=O)[O-])C(=O)[O-]

The same reaction in each source database:
- ModelSEED rxn21816 (RXN-11427.c): GSH + H+ + 9-methylthiononanonitrile oxide = H2O + 9-methylthiononylhydroximoyl-glutathione
